MetaCyc pathway: TCA cycle I (prokaryotic)

18 reactions in ModelSEED biochemistry, ordered through shared intermediates.

1. rxn00248 | (S)-malate:NAD+ oxidoreductase | NAD + L-Malate <=> NADH + Oxaloacetate + H+ | EC 1.1.1.299, 1.1.1.37; dG'0 5.6 +/- 1.1 kcal/mol (openTECR)
2. rxn00256 | acetyl-CoA:oxaloacetate C-acetyltransferase (thioester-hydrolysing) | CoA + H+ + Citrate <=> H2O + Acetyl-CoA + Oxaloacetate | EC 2.3.3.1, 2.3.3.16, 2.3.3.3, 4.1.3.7; dG'0 8.6 +/- 0.5 kcal/mol (openTECR)
3. rxn36757 | FAD-dependent malate dehydrogenase | L-Malate + Vitamin K1 <=> Oxaloacetate + Phytonadiol | EC 1.1.5.4
4. rxn36758 | FAD-dependent malate dehydrogenase | L-Malate + p-Benzosemiquinone <=> Oxaloacetate + H+ + Quinol | EC 1.1.5.4
5. rxn36759 | FAD-dependent malate dehydrogenase | L-Malate + 2-Demethylmenaquinone 8 <=> Oxaloacetate + 2-Demethylmenaquinol 8 | EC 1.1.5.4
6. rxn36760 | FAD-dependent malate dehydrogenase | L-Malate + Demethylphylloquinone <=> Oxaloacetate + 3-phytyl-1,4-naphtoquinol | EC 1.1.5.4
7. rxn00285 | Succinate:CoA ligase (ADP-forming) | ATP + CoA + Succinate <=> ADP + Phosphate + Succinyl-CoA | EC 6.2.1.5; dG'0 0.8 +/- 0.0 kcal/mol (openTECR)
8. rxn08094 | 2-Oxoglutarate dehydrogenase complex | NAD + CoA + 2-Oxoglutarate <=> NADH + CO2 + Succinyl-CoA | EC 1.2.1.M9, 1.2.4.2, 1.8.1.4, 2.3.1.61
9. rxn00799 | (S)-malate hydro-lyase (fumarate-forming) | L-Malate <=> H2O + Fumarate | EC 4.2.1.2; dG'0 0.9 +/- 0.1 kcal/mol (openTECR)
10. rxn00974 | citrate hydro-lyase (cis-aconitate-forming) | Citrate <=> H2O + cis-Aconitate | EC 4.2.1.3, 4.2.1.4; dG'0 1.8 +/- 0.1 kcal/mol (openTECR)
11. rxn15280 | isocitrate hydro-lyase (cis-aconitate-forming) | D-threo-Isocitric acid <=> H2O + cis-Aconitate | EC 4.2.1.3; dG'0 0.4 +/- 0.1 kcal/mol (openTECR)
12. rxn08900 | FAD-dependent malate dehydrogenase | L-Malate + Ubiquinone-8 => Oxaloacetate + Ubiquinol-8 | EC 1.1.5.4, 1.1.99.16
13. rxn15022 | Isocitrate:NADP+ oxidoreductase (decarboxylating) | NADP + D-threo-Isocitric acid <=> NADPH + CO2 + 2-Oxoglutarate | EC 1.1.1.42
14. rxn20069 | FAD-dependent malate dehydrogenase | L-Malate + Quinones <=> Oxaloacetate + Reduced-Quinones | EC 1.1.5.4
15. rxn36761 | FAD-dependent malate dehydrogenase | L-Malate + Ubiquinone-9 => Oxaloacetate + ubiquinol(9) | EC 1.1.5.4
16. rxn36762 | FAD-dependent malate dehydrogenase | L-Malate + Ubidecarenone => Oxaloacetate + ubiquinol(10) | EC 1.1.5.4
17. rxn41717 | unnamed reaction | Succinate + ETR-Quinones <=> Fumarate + ETR-Quinols
18. rxn48263 | unnamed reaction | L-Malate + ETR-Quinones <=> Oxaloacetate + ETR-Quinols

Classes: Generation of Precursor Metabolite and Energy

Contained in: superpathway of glyoxylate bypass and TCA; superpathway of glycolysis, pyruvate dehydrogenase, TCA, and glyoxylate bypass; TCA cycle